A biosynthetic gene cluster
Organism: Streptomyces kaniharaensis (NCBI taxon 212423)
Biosynthetic class: other
Locus: KY705052.1
Annotation: completeness unknown, quality questionable.

Genes, in cluster order
- orf-1 (AVW82929.1): putative quercetin 2,3-dioxygenase PA1205. predicted role: other
- cof1 (AVW82930.1): phosphofructokinase
- cof2 (AVW82931.1): oxidoreductase. predicted role: other
- cof3 (AVW82932.1): SAICAR synthetase
- cof4 (AVW82933.1): FMN reductase (NADPH)
- cof5 (AVW82934.1): phthalate 4,5-dioxygenase
- cof6 (AVW82935.1): beta-ribofuranosylaminobenzene 5'-phosphate synthase
- cof7 (AVW82936.1): adenylosuccinate lyase. predicted role: biosynthetic, additional
- cof8 (AVW82937.1): fumarate reductase/succinate dehydrogenase. predicted role: biosynthetic, additional; domains DAO
- cof9 (AVW82938.1): glycine/D-amino acid oxidase. predicted role: biosynthetic, additional; domains DAO
- cof10 (AVW82939.1): amidohydrolase
- cof11 (AVW82940.1): NUDIX hydrolase
- cof12 (AVW82941.1): S9 family peptidase. predicted role: biosynthetic, additional; domains Peptidase_S9
- cof13 (AVW82942.1): phosphoribosylglycinamide synthetase. predicted role: biosynthetic, additional; domains ATP-grasp_3, ATP-grasp
- cof14 (AVW82943.1): saccharopine dehydrogenase
- cof15 (AVW82944.1): L-lysine N6-monooxygenase. predicted role: biosynthetic, additional
- cof16 (AVW82945.1): methionine-tRNA ligase. predicted role: biosynthetic, additional; domains MannoseP_isomer, MetRS-like
- cof17 (AVW82946.1): aminotransferase. predicted role: biosynthetic, additional; domain order Aminotran_3
- cof18 (AVW82947.1): RNA polymerase, sigma-24 subunit, RpoE, ECF subfamily. predicted role: regulatory
- cof19 (AVW82948.1): phosphoglycerate dehydrogenase. predicted role: biosynthetic, additional; domains 2-Hacid_dh_C
- cof20 (AVW82949.1): adenylosuccinate synthetase
- cof21 (AVW82950.1): AICAR transformylase
- cof22 (AVW82951.1): putative monooxygenase
- cof23 (AVW82952.1): putative monooxygenase. predicted role: biosynthetic, additional
- cof24 (AVW82953.1): MFS transporter. predicted role: transport
- cof25 (AVW82954.1): metal dependent phosphohydrolase
- cof26 (AVW82955.1): GntR family transcriptional regulator. predicted role: biosynthetic, additional; domain order Aminotran_1_2
- cof27 (AVW82956.1): SAICAR synthetase
- cof28 (AVW82957.1): short chain dehydrognase. predicted role: biosynthetic, additional
- cof29 (AVW82958.1): hypothetical protein
- cof30 (AVW82959.1): hydrolase. predicted role: biosynthetic, additional
- orf1 (AVW82960.1): Golgi apparatus membrane protein TVP18

References: PMID 31676476, doi:10.1128/AEM.01971-19, doi:10.1128/aac.42.6.1424, PMID 667833, doi:10.1016/j.bmc.2022.116613

This cluster makes coformycin, formycin A (MIBiG BGC0002040).

Compounds
- coformycin: SMILES OC[C@H]1O[C@@H](N2C=NC3=C2NC=NC[C@H]3O)[C@H](O)[C@@H]1O; bioactivity: antifungal at 16.0 µg/mL, cytotoxic, antiviral; database ids npatlas:NPA032755, pubchem:25447
- formycin A: SMILES C1=NC2=C(NN=C2C(=N1)N)[C@H]3[C@@H]([C@@H]([C@H](O3)CO)O)O; bioactivity: antiviral; database ids pubchem:447199